Regulon: GlcC regulon
Species: Pseudomonas stutzeri A1501
Database: RegPrecise 3
Biological process: Glycolate utilization
Effector: Glycolate
Regulator family: GntR/Others
Regulator locus tag: PST_0430
Regulog: GlcC - Pseudomonadaceae
Regulator type: Transcription factor
Regulation mode: activator (repressor)
Size: 6 genes in 2 operons
Method: comparative genomics reconstruction; positions are relative to the first gene's start codon

Regulated operons:
- glcD-glcE-glcF-glcG-glcB. Sites: AGCTGGTAGGACCAGTT at -222 (score 5.2); AACTGGTAGGACCAGTT at -115 (score 5.6). Genes: glcD (PST_0431): Glycolate dehydrogenase (EC 1.1.99.14), subunit GlcD; glcE (PST_0432): Glycolate dehydrogenase (EC 1.1.99.14), FAD-binding subunit GlcE; glcF (PST_0433): Glycolate dehydrogenase (EC 1.1.99.14), iron-sulfur subunit GlcF; glcG (PST_0434): Hypothetical protein GlcG in glycolate utilization operon; glcB (PST_0435): Malate synthase G (EC 2.3.3.9).
- glcC. Sites: AACTGGTCCTACCAGTT at -134 (score 6.4); AACTGGTCCTACCAGCT at -27 (score 6.2). Genes: glcC (PST_0430): Glycolate utilization operon transcriptional activator GlcC.
